MAPK14 (mitogen-activated protein kinase 14)
Homo sapiens, PhosphoSitePlus kinase-substrate dataset

Notation: residue and position, then seven residues on each side, with modifiable residues in lower case

Substrates (130):
- ADAM17 (ADAM metallopeptidase domain 17): T735 kPFPAPQtPGRLQPA (in vivo and in vitro)
- AGO2 (argonaute RISC catalytic component 2): S387 SkLMRsAsFNtDPyV in ArgoL2 (in vivo)
- AIMP2 (aminoacyl tRNA synthetase complex interacting multifunctional protein 2): S156 LSTVHtHssVkSVPE in Thioredoxin_16 (in vitro)
- AR (androgen receptor): S651 GEASSTTsPTEETTQ (in vivo and in vitro)
- ATF2 (activating transcription factor 2): T69 sVIVADQtPtPtRFL (in vivo and in vitro); T71 IVADQtPtPtRFLkN (in vivo and in vitro); T69 sVIVADQtPtPtRFL (in vitro, mouse kinase); T71 IVADQtPtPtRFLkN (in vitro, mouse kinase)
- ATF6 (activating transcription factor 6): T166 NKTENGLtPKKKIQV (in vivo and in vitro)
- BACE1 (beta-secretase 1): S83 YVEMTVGsPPQTLNI in Asp (in vivo)
- BAZ1B (bromodomain adjacent to zinc finger domain 1B): S158 ksDGACDsPssDKEN (in vitro)
- BCL2 (BCL2 apoptosis regulator): S87 AAAGPALsPVPPVVH (in vivo and in vitro); T56 FSSQPGHtPHPAASR (in vivo and in vitro)
- BCL2L1 (BCL2 like 1): S62 PSWHLADsPAVNGAT (in vitro)
- BUB3 (BUB3 mitotic checkpoint protein): S211 AVEyLDPsPEVQkkk (in vivo and in vitro)
- CASP3 (caspase 3): S150 FRGDRCRsLtGKPKL in Peptidase_C14 (in vivo and in vitro)
- CASP8 (caspase 8): S347 FTGLkCPsLAGkPkV in Peptidase_C14 (in vivo and in vitro)
- CBX4 (chromobox 4): T497 SLQVkPEtPASAAVA (in vivo and in vitro)
- CCND2 (cyclin D2): T280 DELDQAstPtDVRDI in Cyclin_C (in vivo and in vitro)
- CDKN1A (cyclin dependent kinase inhibitor 1A): S98 GGRRPGTsPALLQGT (in vitro); S130 sGEQAEGsPGGPGDs (in vivo and in vitro); T57 NFDFVtEtPLEGDFA in CDI (in vitro); S130 sGEQAEGsPGGPGDs (in vivo, mouse kinase)
- CDKN2D (cyclin dependent kinase inhibitor 2D): S66 ELLKQGAsPNVQDTS in Ank_2 (in vivo and in vitro)
- CDT1 (chromatin licensing and DNA replication factor 1): S391 LRSAAPssPGsPrPA (in vivo and in vitro); T402 PrPALPAtPPAtPPA (in vivo and in vitro); S411 PAtPPAAsPsALkGV (in vivo and in vitro); S491 GSCCTIMsPGEMEKH in CDT1_C (in vivo and in vitro); T406 LPAtPPAtPPAAsPs (in vivo and in vitro)
- CDX2 (caudal type homeobox 2): S283 RsVPEPLsPVSSLQA (in vitro)
- CORO1B (coronin 1B): S2 ______MsFRKVVRQ (in vivo and in vitro)
- CRYAB (crystallin alpha B): S59 PsFLRAPsWFDTGLS (in vivo)
- DDIT3 (DNA damage inducible transcript 3): S79 EVTSTSQsPHsPDSS (in vitro); S82 STSQsPHsPDSSQSS (in vitro)
- DDX5 (DEAD-box helicase 5): T446 GtAyTFFtPNNIkQV (in vitro); T564 SFRTGNPtGTYQNGY in P68HR (in vitro)
- DROSHA (drosha ribonuclease III): T274 sDyDrGRtPsRHRSY (in vivo and in vitro); S300 RHRDNRRsPsLERSY (in vivo and in vitro); S255 DRRERGRsPDRRRQD (in vivo and in vitro); S221 KAPSERRsPERLKHy (in vivo and in vitro); S355 LEIVNHRsPsREKKR (in vivo and in vitro)
- EEA1 (early endosome antigen 1): T1392 CSAKNALtPSSKKPV in FYVE (in vivo and in vitro)
- EGFR (epidermal growth factor receptor): T1041 LLSsLsAtsNNstVA (in vivo); S1039 tPLLSsLsAtsNNst (in vivo); T693 RELVEPLtPsGEAPN (in vitro)
- EIF2AK2 (eukaryotic translation initiation factor 2 alpha kinase 2): T451 kRtRSKGtLRyMsPE in Pkinase (in vitro)
- EIF2S1 (eukaryotic translation initiation factor 2 subunit alpha): S52 MILLsELsRRRIRsI in S1 (in vitro)
- ELAVL1 (ELAV like RNA binding protein 1): T118 sGLPRTMtQkDVEDM in RRM_1 (in vivo and in vitro); S88 LNGLRLQskTIkVSY in RRM_1 (in vivo)
- ELK1 (ETS transcription factor ELK1): S389 LsPIAPRsPAKLSFQ (in vitro); S383 IHFWSTLsPIAPRsP (in vivo and in vitro)
- ELK4 (ETS transcription factor ELK4): S387 LsPVAPLsPARLQGA (in vivo and in vitro); S381 IHFWSTLsPVAPLsP (in vivo and in vitro)
- EPS15 (epidermal growth factor receptor pathway substrate 15): S796 RsINkLDsPDPFkLN (in vivo and in vitro)
- ESR1 (estrogen receptor 1): S118 LHPPPQLsPFLQPHG in Oest_recep (in vivo); S294 RAANLWPsPLMIkRS (in vivo and in vitro); T311 NsLALSLtADQMVSA (in vivo and in vitro)
- ETV6 (ETS variant transcription factor 6): S257 ESHPKPSsPRQESTR (in vivo); S22 IsytPPEsPVPsyAs (in vivo)
- EWSR1 (EWS RNA binding protein 1): T79 QPPTGYTtPTAPQAY (in vivo and in vitro)
- EZH2 (enhancer of zeste 2 polycomb repressive complex 2 subunit): T367 NNssRPstPtINVLE (in vivo and in vitro)
- F3 (coagulation factor III, tissue factor): S290 GQsWkENsPLNVs__ (in vivo and in vitro); S285 RKAGVGQsWkENsPL (in vitro)
- FGFR1 (fibroblast growth factor receptor 1): S777 SMPLDQysPsFPDTR (in vivo and in vitro)
- FH (fumarate hydratase): T90 GVtERMPtPVIkAFG in Lyase_1 (in vitro)
- FOXC1 (forkhead box C1): S241 PsPPQPLsPAAALGS (in vivo); S272 SSLSSGSsPPGSLPS (in vivo)
- FOXC2 (forkhead box C2): S367 DHPSGPTsPLSALNL (in vivo and in vitro)
- FOXN3 (forkhead box N3): S83 FGESVLRsVsPVQDL (in vivo and in vitro); S85 ESVLRsVsPVQDLDD (in vivo and in vitro)
- FOXO3 (forkhead box O3): S7 _MAEAPAsPAPLsPL (in vivo and in vitro); S294 QLskWPGsPtsRsSD (in vitro); S425 TKGsGLGsPtSSFNS (in vitro); S12 PAsPAPLsPLEVELD (in vitro); S344 QDDDAPLsPMLYSSS (in vitro)
- FPR1 (formyl peptide receptor 1): S342 AtNstLPsAEVELQA (in vivo and in vitro)
- GATA2 (GATA binding protein 2): S192 PsTTGAAsPASSSAG (in vivo)
- GJA1 (gap junction protein alpha 1): S279 sSPtAPLsPMsPPGy (in vivo); S282 tAPLsPMsPPGykLV (in vivo)
- GRHL3 (grainyhead like transcription factor 3): T454 RPETDLEtPPVLFIP (in vitro)
- GSK3B (glycogen synthase kinase 3 beta): T43 kVTTVVAtPGQGPDR (in vitro); T390 RIQAAAstPtNAtAA (in vivo and in vitro); S389 ARIQAAAstPtNAtA (in vivo)
- HBP1 (HMG-box transcription factor 1): S402 GFSkNCGsPGSSQLS (in vivo and in vitro)
- HNF4A (hepatocyte nuclear factor 4 alpha): S167 VLSRQItsPVsGING (in vivo and in vitro)
- HSF1 (heat shock transcription factor 1): S307 EPPsPPQsPRVEEAs in Vert_HS_TF (in vitro); S303 RVkEEPPsPPQsPRV in Vert_HS_TF (in vitro); S326 ssVDtLLsPTALIDs in Vert_HS_TF (in vivo and in vitro)
- HSPB1 (heat shock protein family B (small) member 1): S176 MPkLAtQsNEItIPV in HSP20 (in vitro)
- HTRA2 (HtrA serine peptidase 2): S142 VPSPPPAsPRSQYNF in Peptidase_M50 (in vivo)
- IFNAR1 (interferon alpha and beta receptor subunit 1): S532 KKySSQTsQDsGNys (in vivo and in vitro)
- ISL1 (ISL LIM homeobox 1): S269 GTPMVAAsPERHDGG (in vivo and in vitro)
- JDP2 (Jun dimerization protein 2): T148 VRtDsVKtPEsEGNP (in vitro)
- KARS1 (lysyl-tRNA synthetase 1): S49 ELsEKQLsQAtAAAT (in vitro); T52 EKQLsQAtAAATNHT (in vivo and in vitro)
- KAT5 (lysine acetyltransferase 5): T106 VEVVsPAtPVPSETA (in vivo); T158 VEVVsPAtPVPSETA (in vivo); T106 VEVVsPAtPVPSETA (in vitro, mouse kinase); T158 VEVVsPAtPVPSETA (in vitro, mouse kinase)
- KCNB1 (potassium voltage-gated channel subfamily B member 1): S805 ESsPLPtsPKFLRQN (in vivo); S800 EKNHFESsPLPtsPK (in vivo)
- KCNQ2 (potassium voltage-gated channel subfamily Q member 2): S436 QAQTVRRsPsADQSL in KCNQ_channel (in vitro); S427 VAAKGKGsPQAQTVR (in vitro)
- KHSRP (KH-type splicing regulatory protein): T692 QAAyYGQtPGPGGPQ (in vitro)
- KRT8 (keratin 8): S74 tVNQsLLsPLVLEVD in Keratin_2_head (in vivo and in vitro)
- LAMP2 (lysosome associated membrane protein 2): T213 PSPtttPtPKEKPEA (in vivo and in vitro); T211 tVPSPtttPtPKEKP (in vivo and in vitro)
- LIMK1 (LIM domain kinase 1): S310 PGAGsLGsPAsQRKD (in vitro)
- MAFA (MAF bZIP transcription factor A): T57 LSStPLStPCSsVPS (in vivo); T134 NPEALNLtPEDAVEA in Maf_N (in vivo)
- MAOA (monoamine oxidase A): S209 GGTTRIFsVTNGGQE in Amino_oxidase (in vivo)
- MAP4 (microtubule associated protein 4): S696 PNKELPPsPEKKTkP (in vivo); S787 KAPEkRAsPsKPAsA (in vivo)
- MAPKAPK2 (MAPK activated protein kinase 2): S272 SNHGLAIsPGMKTRI in Pkinase (in vivo and in vitro); T222 tSHNsLttPCytPYY in Pkinase (in vivo and in vitro); T25 APPPQPPtPALPHPP (in vivo); T334 QstKVPQtPLHtsRV (in vivo and in vitro)
- MAPKAPK5 (MAPK activated protein kinase 5): T182 IDQGDLMtPQFtPyY in Pkinase (in vitro)
- MAPT (microtubule associated protein tau): T231 KKVAVVRtPPKsPss (in vitro); S199 GDRsGyssPGsPGtP (in vivo and in vitro); S396 GAEIVyKsPVVsGDt (in vivo and in vitro); S404 PVVsGDtsPRHLsNV (in vivo and in vitro); S202 sGyssPGsPGtPGsR (in vivo and in vitro); T181 ktPPAPktPPssGEP (in vitro); T205 ssPGsPGtPGsRsRt (in vivo and in vitro); S422 GsIDMVDsPQLAtLA (in vivo and in vitro)
- MDM4 (MDM4 regulator of p53): S314 TECKKFNsPSKRYCF in zf-RanBP (in vitro)
- MEF2A (myocyte enhancer factor 2A): T319 tPVVSVTtPSLPPQG (in vitro); S223 VPNGAGSsPVGNGFV (in vivo); S408 SIkSEPIsPPRDRMT (in vivo); S192 TTLHRNVsPGAPQRP (in vivo); S98 KEHRGCDsPDPDtsy in HJURP_C (in vivo); T312 QATQPLAtPVVSVTt (in vitro); S479 DPRGDFHsPIVLGRP (in vivo); T108 PDtsyVLtPHtEEKy in HJURP_C (in vivo); S494 PNTEDREsPsVKRMR (in vivo)
- MEF2C (myocyte enhancer factor 2C): T300 tPVVSVAtPTLPGQG (in vitro); S387 TRHEAGRsPVDSLSS (in vitro); T293 QSAQSLAtPVVSVAt (in vitro)
- MEF2D (myocyte enhancer factor 2D): S180 LTDPRLLsPQQPALQ (in vitro); S98 KGFNGCDsPEPDGED in HJURP_C (in vitro); S251 NkVIPAksPPPPtHS (in vitro); S192 ALQRNSVsPGLPQRP (in vitro); S231 GYVsARAsPGLLPVA (in vitro); S450 VsPsRERsPAPPPPA (in vitro)
- MFF (mitochondrial fission factor): S155 GRLkRERsMsENAVR in Miff (in vivo and in vitro)
- MKNK1 (MAPK interacting serine/threonine kinase 1): T214 ITtPELTtPCGSAEY in Pkinase (in vitro); T250 NSCTPITtPELTtPC in Pkinase (in vitro); T255 ITtPELTtPCGSAEY in Pkinase (in vitro); T209 NSCTPITtPELTtPC in Pkinase (in vitro)
- MRTFA (myocardin related transcription factor A): S333 CGLARQNstsLtGKP (in vitro); S312 tPPVRsLstTNSsSS (in vitro)
- MYLK (myosin light chain kinase): T978 VPPPKPAtPDFRSVL (in vitro); S947 EEERKVHsPQQVDFR (in vitro)
- NCF1 (neutrophil cytosolic factor 1): S348 PGPQsPGsPLEEERQ (in vitro); S345 QARPGPQsPGsPLEE (in vivo and in vitro)
- NCOA3 (nuclear receptor coactivator 3): S860 NRAVsLDsPVsVGss (in vivo and in vitro); S543 SLLSTLSsPGPKLDN in NCOA_u2 (in vitro); S867 sPVsVGssPPVKNIS (in vitro); S505 SPVAGVHsPMAsSGN in NCOA_u2 (in vitro)
- NFATC1 (nuclear factor of activated T cells 1): S172 YRDPsCLsPASSLSS (in vitro)
- NFATC4 (nuclear factor of activated T cells 4): S168 QGGGAFFsPsPGsSS (in vivo); S170 GGAFFsPsPGsSSLS (in vivo)
- NLRP1 (NLR family pyrin domain containing 1): S107 PSEPHLGsPSQPTST (in vivo)
- NOS3 (nitric oxide synthase 3): S600 MSGPYNSsPRPEQHK in Flavodoxin_1 (in vivo and in vitro); S114 RKLQGRPsPGPPAPE (in vivo and in vitro)
- NOXA1 (NADPH oxidase activator 1): S239 ARsLIMDsPRAGTHQ (in vitro); S282 VGKQAPLsPGLPAMG (in vivo and in vitro)
- NR3C1 (nuclear receptor subfamily 3 group C member 1): S226 IDENCLLsPLAGEDD in GCR (in vivo); S203 DLEFSSGsPGkEtNE in GCR (in vivo and in vitro); S211 PGkEtNEsPWRSDLL in GCR (in vivo and in vitro); S134 ANLNRstsVPENPkS in GCR (in vivo, mouse kinase)
- PAK6 (p21 (RAC1) activated kinase 6): S165 MPWPEPQsPRVLPNG (in vivo)
- PDX1 (pancreatic and duodenal homeobox 1): S66 QGsPPDIsPYEVPPL (in vitro); S61 LGALEQGsPPDIsPY (in vitro)
- PIP4K2B (phosphatidylinositol-5-phosphate 4-kinase type 2 beta): S326 SYGtPPDsPGNLLsF in PIP5K (in vivo and in vitro)
- POU3F2 (POU class 3 homeobox 2): S96 DGsPWSTsPLGQPDI (in vitro); T440 PPHHGVQtPVQ____ (in vitro); S91 GGGGGDGsPWSTSPL (in vitro)
- PPARGC1A (PPARG coactivator 1 alpha): T263 TTLSLPLtPEsPNDP (in vivo and in vitro); T299 AGLtPPTtPPHKANQ (in vivo and in vitro); S266 SLPLtPEsPNDPKGs (in vivo and in vitro)
- PRKCE (protein kinase C epsilon): S350 RsKsAPtsPCDQEIK (in vitro)
- PRKN (parkin RBR E3 ubiquitin protein ligase): S131 HTDsRkDsPPAGsPA (in vivo)
- PSMD1 (proteasome 26S subunit, non-ATPase 1): T273 QNLRtVGtPIAsVPG (in vivo and in vitro, mouse kinase)
- PTPN7 (protein tyrosine phosphatase non-receptor type 7): S93 ALQRQPPsPKQLEEE (in vitro); T66 EPICsVNtPREVTLH (in vitro)
- PXN (paxillin): S85 HQQPQsssPVyGsSA in Paxillin (in vivo and in vitro)
- RAB7A (RAB7A, member RAS oncogene family): S72 AGQERFQsLGVAFYR in Ras (in vivo)
- RB1 (RB transcriptional corepressor 1): T841 sIGEsFGtsEkFQkI in Rb_C (in vivo and in vitro); T252 PINGsPRtPRRGQNR (in vivo and in vitro); S567 SLAWLSDsPLFDLIk in RB_A (in vivo and in vitro); S249 AVIPINGsPRtPRRG (in vivo and in vitro); S838 ILVsIGEsFGtsEkF in Rb_C (in vivo and in vitro)
- RBM17 (RNA binding motif protein 17): S222 EEQDRPRsPtGPsNs (in vitro); T71 DDrQIVDtPPHVAAG (in vitro)
- RBPJ (recombination signal binding protein for immunoglobulin kappa J region): T339 STDKAEYtFYEGMGP (in vivo and in vitro)
- RBSN (rabenosyn, RAB effector): S215 EsLSTHtsPsQsPNs in FYVE (in vivo and in vitro)
- RPS27 (ribosomal protein S27): S27 KKkRLVQsPNsyFMD (in vitro)
- RPS6KA4 (ribosomal protein S6 kinase A4): S196 EEkERtFsFCGTIEY in Pkinase (in vivo)
- RPS6KA5 (ribosomal protein S6 kinase A5): S360 TEMDPTYsPAALPQS in Pkinase_C (in vivo); T581 PDNQPLKtPCFTLHY in Pkinase (in vivo)
- S100A9 (S100 calcium binding protein A9): T113 KPGLGEGtP______ (in vitro)
- SHC1 (SHC adaptor protein 1): S54 PPLPGDDsPTTLCSF (in vitro); T386 PTAPNAQtPSHLGAT (in vitro)
- SKP2 (S-phase kinase associated protein 2): S64 sNLGHPEsPPRkRLk (in vivo)
- SLC6A2 (solute carrier family 6 member 2): T30 QPLRARKtAELLVVK (in vivo)
- SLC6A4 (solute carrier family 6 member 4): T616 IKsItPEtPTEIPCG (in vitro)
- SLC9A1 (solute carrier family 9 member A1): S726 IDPAsPQsPEsVDLV (in vivo and in vitro); T718 KEDLPVItIDPAsPQ (in vitro); S723 VItIDPAsPQsPEsV (in vitro); S729 AsPQsPEsVDLVNEE (in vivo and in vitro)
- SMAD9 (SMAD family member 9): T136 YHYRRVEtPVLPPVL (in vitro)
- SNAI1 (snail family transcriptional repressor 1): S107 sQPPsPPsPAPssFS (in vivo and in vitro)
- SNX27 (sorting nexin 27): S51 VRIVksEsGYGFNVR in PDZ (in vivo and in vitro)
- SOX9 (SRY-box transcription factor 9): S211 FKALQADsPHsSSGM (in vivo)
- SREBF1 (sterol regulatory element binding transcription factor 1): S63 AGGtDPAsPDTSSPG (in vivo and in vitro); T426 TEVEDTLtPPPsDAG (in vivo and in vitro); S39 AGGTDPAsPDTSSPG (in vitro); T402 TEVEDTLtPPPSDAG (in vitro)
- STAT1 (signal transducer and activator of transcription 1): S727 TDNLLPMsPEEFDEV in STAT1_TAZ2bind (in vivo)
- STAT3 (signal transducer and activator of transcription 3): S727 NtIDLPMsPrTLDSL (in vivo)
- SUCLA2 (succinate-CoA ligase ADP-forming subunit beta): S79 PKGyVAksPDEAyAI in ATP-grasp_2 (in vivo and in vitro)
- TAB1 (TGF-beta activated kinase 1 (MAP3K7) binding protein 1): T431 ASTLDEAtPTLTNQs (in vivo and in vitro); S452 STNTHTQssSSssDG (in vivo and in vitro); S456 HTQssSSssDGGLFR (in vivo and in vitro); S423 QMVNGAHsASTLDEA (in vivo and in vitro); S457 TQssSSssDGGLFRS (in vivo and in vitro); S453 TNTHTQssSSssDGG (in vivo and in vitro); S438 tPTLTNQsPTLtLQS (in vivo and in vitro)
- TAB3 (TGF-beta activated kinase 1 (MAP3K7) binding protein 3): T404 HSLYTATtPPSssPS (in vivo, mouse kinase); S60 yLyMEyHsPDDNRMN (in vivo, mouse kinase)
- TP53 (tumor protein p53): S46 AMDDLMLsPDDIEQW in TAD2 (in vivo and in vitro); S33 LPENNVLsPLPsQAM (in vivo and in vitro); S15 PsVEPPLsQEtFsDL in P53_TAD (in vivo and in vitro)
- TP63 (tumor protein p63): S361 QKQtsIQsPSSYGNs (in vivo and in vitro); S160 SSTFDALsPsPAIPS (in vivo); S68 TFDALsPsPAIPSNT (in vivo and in vitro); S162 TFDALsPsPAIPSNT (in vivo); S66 SSTFDALsPsPAIPS (in vivo and in vitro); S301 TSIKKRRsPDDELLY in P53_tetramer (in vivo and in vitro); S395 TSIKKRRsPDDELLY in P53_tetramer (in vivo); S455 QKQtSIQsPSSYGNs (in vivo)
- TRIM28 (tripartite motif containing 28): S473 sGVkRsRsGEGEVsG (in vivo)
- TRIM9 (tripartite motif containing 9): S80 EADsGYGsYGGFASA (in vivo); S76 SLYSEADsGYGsYGG (in vivo)
- TWIST1 (twist family bHLH transcription factor 1): S68 GGGDEPGsPAQGkRG (in vivo and in vitro)
- TXNIP (thioredoxin interacting protein): S361 DMDGsQDsPIFMYAP (in vivo)
- USF1 (upstream transcription factor 1): T153 EALLGQAtPPGTGQF (in vitro)
- USP21 (ubiquitin specific peptidase 21): S538 VYNDSRVsPVSENQV in UCH (in vivo and in vitro)
- ZAP70 (zeta chain of T cell receptor associated protein kinase 70): T293 tLNsDGytPEPARIt (in vivo and in vitro)
- ZNHIT1 (zinc finger HIT-type containing 1): T103 AEGPNYLtACAGPPS (in vivo and in vitro)
